One subsystem of iECSE_1348, a genome-scale metabolic model of Escherichia coli SE11: 14 reactions and 14 genes.

1. D-serine dehydrogenase
   NADP+ + D-Serine <=> 2-Aminomalonate semialdehyde + H+ + NADPH  (cytosol)
   Genes: ECSE_1635

2. L-serine dehydrogenase, EC 1.1.1.276
   NADP+ + L-Serine <=> 2-Aminomalonate semialdehyde + H+ + NADPH  (cytosol)
   Genes: ECSE_1635

3. Glycerate kinase, EC 2.7.1.31, 2.7.1.165
   ATP + (R)-Glycerate => D-Glycerate 2-phosphate + ADP + H+  (cytosol)
   Genes: ECSE_3408

4. N-methyltryptophan oxidase, EC 1.5.3.2
   N-Methyltryptophan + H2O + O2 => Formaldehyde + Hydrogen peroxide + L-Tryptophan  (cytosol)
   Genes: ECSE_1122

5. Phosphoglycerate dehydrogenase, EC 1.1.1.95
   3-Phospho-D-glycerate + NAD+ => 3-Phosphohydroxypyruvate + H+ + NADH  (cytosol)
   Genes: ECSE_3175

6. Phosphoserine transaminase, EC 2.6.1.52
   3-Phosphohydroxypyruvate + L-Glutamate => 2-Oxoglutarate + O-Phospho-L-serine  (cytosol)
   Genes: ECSE_0966

7. Phosphoserine phosphatase (L-serine), EC 3.1.3.3
   H2O + O-Phospho-L-serine => Phosphate + L-Serine  (cytosol)
   Genes: ECSE_4663

8. Glycine hydroxymethyltransferase, reversible, EC 2.1.2.1
   L-Serine + 5,6,7,8-Tetrahydrofolate <=> Glycine + H2O + 5,10-Methylenetetrahydrofolate  (cytosol)
   Genes: ECSE_2838

9. Glycine C-acetyltransferase, EC 2.3.1.29, 2.3.1.37
   Acetyl-CoA + Glycine <=> L-2-Amino-3-oxobutanoate + CoA  (cytosol)
   Genes: ECSE_3900

10. L-serine deaminase, EC 4.3.1.15, 4.3.1.19, 4.3.1.17
   L-Serine => Ammonium + Pyruvate  (cytosol)
   Genes: ECSE_3057 or ECSE_1988 or ECSE_1988 or ECSE_3994

11. Phospho-L-serine phosphatase (periplasmic), EC 3.1.3.3
   H2O + O-Phospho-L-serine => Phosphate + L-Serine  (periplasm)
   Genes: ECSE_4349

12. Sarcosine oxidase, EC 1.5.3.1
   H2O + O2 + Sarcosine => Formaldehyde + Glycine + Hydrogen peroxide  (cytosol)
   Genes: ECSE_1122

13. D-serine deaminase, EC 4.3.1.18
   D-Serine => Ammonium + Pyruvate  (cytosol)
   Genes: ECSE_2663

14. L-threonine dehydrogenase, EC 1.1.1.103
   NAD+ + L-Threonine => L-2-Amino-3-oxobutanoate + H+ + NADH  (cytosol)
   Genes: ECSE_3899

Subsystem: Glycine and Serine Metabolism